# telomere replication protein
KEGG ortholog K11133
Symbol: EST3

Genes in model organisms
  Saccharomyces cerevisiae (budding yeast): EST3
